Type: protein
Organism: Homo sapiens

Curated causal relations that act on it:
1. TFEB (Transcription factor EB) increases the expression of [this protein] by transcriptional regulation (indirect).
  Evidence (PMID 19556463; Figure 1): Under aberrant lysosomal storage conditions, TFEB translocated from the cytoplasm to the nucleus, resulting in the activation of its target genes. Expression analysis of lysosomal genes after TFEB overexpression and silencing. Blue bars show the fold change of the mRNA levels of lysosomal genes in TFEB- versus pcDNA3-transfected cells.

Regulated entity: NAGLU
Identifier: P54802
Protein name: Alpha-N-acetylglucosaminidase